preuroporphyrinogen(8-) (Homo sapiens): relations recorded in HumanCyc
The pairs below are inferred automatically from reactions and complexes. Any citations are for those, not for the pair itself.

preuroporphyrinogen(8-) is used to produce uroporphyrinogen I(8-) [PMID 3805019].